MNXR186436: reaction in the MetaNetX namespace

Reaction: a reduced two electron carrier (MNXM36) + O2 (MNXM735438) + 4'-hydroxyadonixanthin (MNXM818639) = 4',4'-dihydroxyadonixanthin (MNXM818640) + Acceptor (MNXM8975) + H2O (WATER)
Not balanced or not checked.
Compounds:
- a reduced two electron carrier (MNXM36; metacycM:Donor-H2), H4*, charge 0, SMILES [H][*]([H])([H])[H]
- O2 (MNXM735438; chebi:15379), O2, charge 0, SMILES O=O
- 4'-hydroxyadonixanthin (MNXM818639; metacycM:CPD-20426), C40H54O4, charge 0, SMILES CC1=C(/C=C/C(C)=C/C=C/C(C)=C/C=C/C=C(C)/C=C/C=C(C)/C=C/C2=C(C)C(O)[C@@H](O)CC2(C)C)C(C)(C)C[C@H](O)C1=O
- 4',4'-dihydroxyadonixanthin (MNXM818640; metacycM:CPD-20427), C40H54O5, charge 0, SMILES CC1=C(/C=C/C(C)=C/C=C/C(C)=C/C=C/C=C(C)/C=C/C=C(C)/C=C/C2=C(C)C(O)(O)[C@@H](O)CC2(C)C)C(C)(C)C[C@H](O)C1=O
- Acceptor (MNXM8975; keggC:C00028)
- H2O (WATER; mnx:WATER), H2O, charge 0, SMILES [H]O[H]

The same reaction in each source database:
- MetaCyc RXN-18968: 4'-hydroxyadonixanthin + dioxygen + a reduced two electron carrier => 4',4'-dihydroxyadonixanthin + H2O + an oxidized electron carrier
- ModelSEED rxn45681: O2 + Donor-H2 + 3,3',4'-trihydroxy-4-keto-beta,beta-carotene = H2O + Acceptor + 3,4,3',4'-tetrahydroxy-4-keto-beta,beta-carotene
